LINC01257 (Homo sapiens): relations recorded in Comparative Toxicogenomics Database

LINC01257 is affected by S-(1,2-dichlorovinyl)-L-cysteine [PMID 35811015]; benzo[a]pyrene [PMID 27901495]; bisphenol A [PMID 31601247]; lipopolysaccharide [PMID 35811015]; valproic acid [PMID 29154799].